Organism: Mus musculus

Ligands in cell-cell communication lists:
Arachidonic acid: listed by MEBOCOST; metabolite channel

Receptor: Lrrc8b
Protein name: Volume-regulated anion channel subunit LRRC8B